Glycine biosynthesis in Proteus mirabilis (strain HI4320)

Class: Amino-acid biosynthesis

Sub-pathway: glycine from L-serine
Step 1 of 1: Serine hydroxymethyltransferase, gene glyA (PMI1867), UniProt B4EZV5, EC 2.1.2.1
  (6R)-5,10-methylene-5,6,7,8-tetrahydrofolate + glycine + H2O = (6S)-5,6,7,8-tetrahydrofolate + L-serine [RHEA:15481]
  Cofactors: pyridoxal 5'-phosphate
  Location: Cytoplasm
  Evidence for the pathway: by sequence model
